Relations of Homo sapiens MIR802 in Comparative Toxicogenomics Database, through Pathway Commons

MIR802 is affected by 4,4'-sulfonyldiphenol [PMID 31601247]; benzo[a]pyrene [PMID 27901495]; fulvestrant [PMID 31601247]; paracetamol [PMID 22285215]; sodium arsenite [PMID 30334557].